SEED subsystem: Streptococcus agalactiae virulome

Functional roles, each with the reactions it catalyses.

UDP-N-acetylglucosamine 2-epimerase (EC 5.1.3.14)
  rxn00292: H2O + UDP-N-acetylglucosamine => UDP + H+ + N-Acetyl-D-mannosamine
  rxn00297: UDP-N-acetylglucosamine <=> UDP-N-acetyl-D-mannosamine
N-acetylneuraminate synthase (EC 2.5.1.56)
  rxn01316: H2O + Phosphoenolpyruvate + N-Acetyl-D-mannosamine => Phosphate + Neu5Ac

Class: Virulence